# Itga5-Itgb1-Tgm2 complex
Organism: Rattus norvegicus
Source: CORUM 5.0

Subunits:
- 
- Itgb1
- Tgm2